Organism: Homo sapiens

Regulation collected from pathway and interaction resources:
ELANE (Neutrophil elastase) activates [this gene product] [HPRD, Lit-BM-17, Wang; PMID 14673143]
AR (Androgen receptor) regulates transcription of [this gene product] [HTRIdb; PMID 20610535]
ESR1 (Estrogen receptor) induces transcription of [this gene product] [HTRI, HTRIdb, PAZAR, DoRothEA confidence A; PMID 19376833]
ESR2 (Estrogen receptor beta) induces transcription of [this gene product] [HTRI, HTRIdb, DoRothEA confidence D; PMID 19376833]
FOXP3 (Forkhead box protein P3) regulates transcription of [this gene product] [HTRIdb; PMID 20554955]
TP63 (Tumor protein 63) induces transcription of [this gene product] [HTRI, HTRIdb, DoRothEA confidence D; PMID 17521434]
Binding partners, no direction known: BMP7 [HuRI, InnateDB; PMID 25416956]; CATSPER1 [HuRI, IntAct; PMID 25416956, 31515488]; CCER1 [HuRI, IntAct; PMID 25416956, 31515488]; CHRNG [HINT, HuRI, IntAct; PMID 25910212, 25416956, 29892012, 31515488]; CTSZ [HuRI, IntAct; PMID 25416956, 31515488]; GNE [HuRI, IntAct; PMID 25416956, 31515488]; HBZ [HuRI, IntAct; PMID 25416956, 31515488]; ITGB2 [HINT, HuRI, IntAct; PMID 25910212, 25416956, 31515488]; KRTAP5-6 [HuRI, IntAct; PMID 25416956, 31515488]; LCE1B [HuRI, IntAct; PMID 25416956, 29892012, 31515488]; LCE3E [HuRI, IntAct; PMID 25416956, 31515488]; LNX1 [HuRI, IntAct; PMID 25416956, 29892012]; MXD3 [HuRI, IntAct; PMID 25416956, 31515488]; NECTIN3 [HuRI, IntAct; PMID 25416956, 31515488]; NEU2 [HINT, IntAct; PMID 25910212, 25416956]; NR1D2 [HuRI, IntAct; PMID 25416956, 31515488]; PRPF31 [HINT, IntAct; PMID 25910212, 25416956]; RAB3IL1 [HuRI, IntAct; PMID 25416956, 31515488]; SMCP [HuRI, IntAct; PMID 25416956, 31515488]; SPRY1 [HuRI, IntAct; PMID 25416956, 31515488]; TCAF1 [HINT, HuRI; PMID 33961781]; THAP7 [HuRI, IntAct; PMID 25416956, 31515488]; TLE5 [HuRI, InnateDB; PMID 25416956]; TSPAN4 [HuRI, IntAct; PMID 25416956, 31515488]; UBQLN4 [HPRD, Lit-BM-17, SPIKE; PMID 16713569]; UXT [HuRI, IntAct; PMID 25416956, 31515488]

Intercellular roles and location: ecm, intracellular, secreted

Target: NOTCH2NLA
Identifier: Q7Z3S9
Protein name: Notch homolog 2 N-terminal-like protein A